Altered Liver X receptor activity leads to Reduced number of oligodendrocytes
Key event relationship 3194, AOP-Wiki
Upstream event: Altered Liver X receptor activity
Downstream event: Reduced number of oligodendrocytes

Part of:
- Reduced oligodendrocyte differentiation during neurodevelopment leading to impaired learning and memory (AOP 525)